Reaction: acetyl-CoA (MNXM1104266) + an S-alkyl-L-cysteine (MNXM726956) = CoA (MNXM727276) + an N-acetyl-L-cysteine-S-conjugate (MNXM737352)
Not balanced or not checked.

The same reaction in each source database:
- MetaCyc: an L-cysteine-S-conjugate + acetyl-CoA => a mercapturate + coenzyme A + H+

Names: cysteine-S-conjugate N-acetyltransferase
EC numbers: 2.3.1.80 (cysteine-S-conjugate N-acetyltransferase)
Source identifiers: MetaCyc 2.3.1.80-RXN
MetaNetX MNXR149045
